HNF4A (hepatocyte nuclear factor 4 alpha)
Homo sapiens, HTRIdb

Content: experimentally verified transcription factor binding to human genes, grouped by technique and paper

Chromatin Immunoprecipitation, PMID 15331348 (1):
CYP7A1

Chromatin Immunoprecipitation, PMID 17687072 (1):
SULT2A1

Chromatin Immunoprecipitation, PMID 19074951 (1):
CEBPA

Chromatin Immunoprecipitation, PMID 19651778 (1):
- PCK1 (phosphoenolpyruvate carboxykinase 1)

Electrophoretic Mobility Shift Assay, PMID 11284743 (1):
- AKR1C4 (aldo-keto reductase family 1 member C4)

Electrophoretic Mobility Shift Assay, PMID 11981036 (1):
PPARA

Electrophoretic Mobility Shift Assay, PMID 14742674 (1):
- CYP3A4 (cytochrome P450 family 3 subfamily A member 4)

Electrophoretic Mobility Shift Assay, PMID 17343826 (1):
- FABP2 (fatty acid binding protein 2)

Electrophoretic Mobility Shift Assay, PMID 17344191 (1):
- SLC22A6 (solute carrier family 22 member 6)

Electrophoretic Mobility Shift Assay, PMID 17991764 (1):
GH1

Electrophoretic Mobility Shift Assay, PMID 18305375 (1):
NR1I2

Electrophoretic Mobility Shift Assay, PMID 18513187 (1):
- GFER (growth factor, augmenter of liver regeneration)

Electrophoretic Mobility Shift Assay, PMID 19115260 (1):
- RNASE2 (ribonuclease A family member 2)

Electrophoretic Mobility Shift Assay, PMID 20086032 (2):
- CYP2C8 (cytochrome P450 family 2 subfamily C member 8)
- CYP2C9 (cytochrome P450 family 2 subfamily C member 9)

Electrophoretic Mobility Shift Assay, PMID 20621834 (1):
- C1QTNF5 (C1q and TNF related 5)

Electrophoretic Mobility Shift Assay, PMID 7891708 (1):
EPO
